Pathway figure: Fe₃O₄@MCM-41-Cystine-ZnCl₂ nanocomposite in deep eutectic solvent: a sustainable and scalable catalytic system for three-component synthesis of triarylpyridines
Paper: Fe₃O₄@MCM-41-Cystine-ZnCl₂ nanocomposite in deep eutectic solvent: a sustainable and scalable catalytic system for three-component synthesis of triarylpyridines. Rima Heider Al Omari, et al. Sci Rep. 2025;15(NA). PMC12749168, F10

Caption: Plausible mechanism pathway for the preparation of triaryl pyridines in the presence of Fe3O4@MCM-41-Cystine-ZnCl2/ ChCl-Glycerol catalytic system
